Drug: Aprocitentan (USAN/INN)
KEGG drug D11441
Also called: Tryvio (TN)

Properties
Formula: C16H14Br2N6O4S
Exact mass: 543.9164
Mol weight: 546.20

Efficacy
Antihypertensive, Endothelin receptor antagonist

Diseases
Hypertension

Targets
EDNR

Pathways of the targets
Neuroactive ligand-receptor interaction (hsa04080)
Vascular smooth muscle contraction (hsa04270)

Metabolism
Enzyme: UGT1A1, UGT2B7

Class
Cardiovascular agent
DG01502  Endothelin receptor antagonist
Metabolizing enzyme substrate
DG02924  UGT substrate
DG03183  UGT1A1 substrate
DG03190  UGT2B7 substrate

Classification
Anatomical Therapeutic Chemical (ATC) classification > C CARDIOVASCULAR SYSTEM > C02 ANTIHYPERTENSIVES > C02K OTHER ANTIHYPERTENSIVES > C02KN Other antihypertensives > C02KN01 Aprocitentan
USP drug classification > Cardiovascular Agents > Vasodilators > Endothelin Receptor Antagonists > Aprocitentan
Drug groups > Cardiovascular agent > DG01502  Endothelin receptor antagonist
Drug groups > Metabolizing enzyme substrate > DG02924  UGT substrate > DG03183  UGT1A1 substrate
Drug groups > Metabolizing enzyme substrate > DG02924  UGT substrate > DG03190  UGT2B7 substrate
Target-based classification of drugs > G Protein-coupled receptors > Rhodopsin family > Endothelin > EDNR
New drug approvals in the USA [br08319.html] > New molecular entities and new therapeutic biological products
New drug approvals in the USA, Europe and Japan [br08328.html] > Approval dates by FDA, EMA and PMDA
Drug metabolizing enzymes and transporters [br08309.html] > Drug metabolizing enzymes

Comment
Treatment of hypertension
ATC code: C02KN01
Product: D11441<US>

Cross-references
CAS: 1103522-45-7
PubChem: 384585418
